Small Lymphocytic Lymphoma
Organism: Homo sapiens
Source: DisGeNet, disease

Members (10):
1. ARL11, ATM, CCND1, IGHG1, IGHV3-21, IKZF3, P2RX7, POT1, RPS15, TP53